Candidate Homo sapiens genes, from OCR of the figure and alias matching: IMPACT, LPA, CETP

Caption: CETP inhibition: A Potential Pathway for Targeting Cholesterol Dysregulation in AD. ABCA, ATP-binding cassette subfamily A; Aβ peptide, amyloid beta peptide; AD, Alzheimer's disease; Apo, apolipoprotein; CETP, cholesteryl ester transfer protein; HC, hydroxycholesterol; HDL, high-density lipoprotein; LCAT, lecithin-cholesterol acyltransferase; LDL, low-density lipoprotein; LDLR: low-density lipoprotein receptor; LRP1, LDL-receptor-related protein 1; PLTP, phospholipid transfer protein; LA, lipophilic antioxidants1. The cardiovascular benefits of obicetrapib's lipid modulation effects translate directly to cerebrovascular protection through anti-atherosclerotic mechanisms.2. In addition, obicetrapib increases monomeric apoA-I levels, which can cross the blood-brain barrier and enter cerebrospinal fluid. This becomes relevant for APOE4 carriers, whose lipid transport systems work less efficiently. The increased brain apoA-I helps compensate by improving cholesterol and phospholipid removal from neurons, assisting with Aβ clearance, and reducing neuroinflammation, functions that APOE4 performs inadequately.3. Concurrently, obicetrapib increases concentrations of lipophilic antioxidants, including lutein, zeaxanthin, and alpha tocopherol, in both peripheral HDL particles and brain fluid. These antioxidants protect against lipid peroxidation and reactive oxygen species that trigger inflammatory cascades in neurodegeneration and function as anti-aggregation modalities.This approach, enhancing lipid transport while delivering antioxidant protection, addresses both the transport deficiencies and oxidative stress that contribute to APOE4-associated brain pathology. These converging pathways suggest that CETP inhibition targets upstream metabolic problems rather than late downstream disease symptoms, potentially offering protection for individuals genetically predisposed to lipid-mediated neurodegeneration.Note: Pathways depicted represent a synthesis of established mechanisms (e.g., CETP effects on lipid levels, apoA-I release during HDL remodeling) and hypothesized neuroprotective effects (e.g., direct CNS benefits of increased apoA-I availability) that require further validation in humans
Paper: The emerging role of CETP inhibition in the prevention of Alzheimer's disease☆. Michael H Davidson, et al. Am J Prev Cardiol. 2026 Apr;26(NA). PMC13084103, F1
Pathway figure: CETP inhibition: A Potential Pathway for Targeting Cholesterol Dysregulation in AD
